2-[(1R,6S)-1,6-dihydroxycyclohexa-2,4-dien-1-yl]acetyl-coA (cpd22525) in ModelSEED biochemistry

formula C29H40N7O19P3S, charge -4, mass 919.0; SMILES CC(C)(COP(=O)([O-])OP(=O)([O-])OC[C@H]1O[C@@H](n2cnc3c(N)ncnc32)[C@H](O)[C@@H]1OP(=O)([O-])[O-])[C@@H](O)C(=O)NCCC(=O)NCCSC(=O)C[C@@]1(O)C=CC=C[C@@H]1O; InChIKey FGLOXTAZEAOLJK-LEHNLPACSA-J

Synonyms: cis-dihydrodiol derivative of phenylacetyl-CoA

MetaCyc CIS-DIHYDRODIOL-DERIV-PHEAC

Consumed in:
- 2 H2O + CoA + 2-[(1R,6S)-1,6-dihydroxycyclohexa-2,4-dien-1-yl]acetyl-coA => Acetyl-CoA + 3 H+ + (3S)-3-Hydroxyadipyl-CoA (rxn26003)
- 2 H2O + CoA + Acceptor + 2-[(1R,6S)-1,6-dihydroxycyclohexa-2,4-dien-1-yl]acetyl-coA <=> Acetyl-CoA + H+ + (3S)-3-Hydroxyadipyl-CoA + Donor-H2 (rxn44945)